AGR2 signaling pathway
AGR2 oncoprotein inhibits p38 MAPK and p53 activation through a DUSP10‐mediated regulatory pathway. Roman Hrstka, et al. Mol Oncol. 2016 May;10(5):652-662. PMC5423154, Figure 6

Schematic representation of AGR2 signaling pathway. In response to DNA damage and other stimuli, AGR2 expression is elevated and induces DUSP10 expression. This process results in p38 MAPK inhibition and impaired p53 activity.

Candidate Homo sapiens genes, from OCR of the figure and alias matching: MAPK13, MAPK12, MAPK1, MAPK3, MAPK14, TP53, MAPK10, MAPK11, AGR2, DUSP10, MAPK9, MAPK8
